Nelfinavir
Rattus norvegicus, Comparative Toxicogenomics Database, MeSH D019888

Nelfinavir results in increased expression of mRNA:
- Cyp3a23-3a1, Ugt2b1 (PMID 16408618)
